HLA-C: innate immunity interactions
Curated in InnateDB. Organism: Homo sapiens.

ADRB2 physically associates with HLA-C (physical association). coimmunoprecipitation, epithelial cell, embryonic kidney cell line, PMID 23798571
KIR2DL1 directly interacts with HLA-C (direct interaction). fluorescence polarization spectroscopy, PMID 19858347
KIR2DL1 physically associates with HLA-C (physical association). surface plasmon resonance, PMID 16141329
KIR2DL3 directly interacts with HLA-C (direct interaction; KIR2DL3 DNA). fluorescence polarization spectroscopy, PMID 19858347
KIR2DS4 directly interacts with HLA-C (direct interaction). fluorescence polarization spectroscopy, PMID 19858347
LILRB2 physically associates with HLA-A, HLA-B, HLA-C (MHC I) (physical association). fluorescent resonance energy transfer, basophilic myeloblast, peripheral blood, PMID 17420263